EC 3.2.1.123: endoglycosylceramidase (BRENDA) (part 1 of 3)
Reaction: oligoglycosylglucosyl-(1<->1)-ceramide + H2O = ceramide + oligoglycosylglucose
Class: Hydrolases > Glycosylases > Glycosidases, i.e. enzymes that hydrolyse O- and S-glycosyl compounds
Synonyms: ceramidase, endoglycosyl-, ceramide glycanase, EGALC, EGC, EGCase, EGCase I, EGCase II, EGCase III, EGCrP1, EGCrP2, endo-glycoceramidase II, endogalactosylceramidase, endoglycoceramidase, endoglycoceramidase II, endoglycoceramidase-related protein, glycosyl-N-acetyl-sphingosine 1,1-beta-D-glucanohydrolase, oligogalactosyl-N-acylsphingosine 1,1'-beta-galactohydrolase
KEGG pathways: Sphingolipid metabolism

Protein in Rhodococcus sp.: G-74-2 [Ito 1986]; studied in [Ito 1991a, Miura 1999, Korekane 2007, Caines 2007a, Caines 2007b, Li 2009, Misonou 2009, Xu 2009, Rich 2011, Karlsson 2010]; 2 molecular species: I; molecular species: II; mutant strain M750 [Ito 1989]; M-777 [Ito 1991b, Ji 1998, Ji 1995, Mitsutake 1998, Sakaguchi 1999, Sakaguchi 2000]; molecular species: II [Ito 1993]; O33853 (M-777) [Izu 1997]; O33853 [Ben Bdira 2016]
Natural substrates and products in Rhodococcus sp.: reduces glycosphingolipid levels in HL60 cells [Ji 1998]; removes glycosphinolipid-sugar chains from the cell surface of living cells [Ji 1995]; reduces ganglioside content in membrane fractions and intact cells of A431 cells [Ji 1995]
Substrates and products in Rhodococcus sp.: Fucalpha(1->3)GalNAcalpha(1->3)[Fucalpha(1->2)]Galbeta(1->4)Glcbeta(1-1)ceramide + H2O -> Fucalpha(1->3)GalNAcalpha(1->3)[Fucalpha(1->2)]Galbeta(1->4)Glc + ceramide (84% of the activity with galactosylcerebroside) [Ito 1986]; Galbeta(1-3)GalNAcbeta(1-4)(NeuAcalpha(2-3))Galbeta(1-4)Glcbeta(1-1)ceramide + H2O -> Galbeta(1-3)GalNAcbeta(1-4)(NeuAcalpha(2-3))Galbeta(1-4)Glc + ceramide (i.e. GM1) [Ito 1986, Ito 1991a, Ito 1989, Izu 1997, Mitsutake 1998, Sakaguchi 2000]; Galbeta(1-3)GalNAcbeta(1-4)(NeuAcalpha(2-3))Galbeta(1-4)Glcbeta(1-1)ceramide + H2O -> Galbeta(1-3)GalNAcbeta(1-4)(NeuAcalpha(2-3))Galbeta(1-4)Glc + ceramide (as active as lactosylceramide) [Ito 1986]; Galbeta(1-3)GalNAcbeta(1-4)Galbeta(1-4)Glcbeta(1-1)ceramide + H2O -> Galbeta(1-3)GalNAcbeta(1-4)Galbeta(1-4)Glc + ceramide (as active as lactosylceramide) [Ito 1986]; Galbeta(1-3)GalNAcbeta(1-4)Galbeta(1-4)Glcbeta(1-1)ceramide + H2O -> Galbeta(1-3)GalNAcbeta(1-4)Galbeta(1-4)Glc + ceramide (i.e. asialo-GM1) [Ito 1986, Ito 1991a, Ito 1989, Ito 1991b, Izu 1997, Sakaguchi 2000]; Galbeta(1-4)Glcbeta(1-1)ceramide + H2O -> Galbeta(1-4)Glc + ceramide (i.e. lactosylceramide) [Ito 1986, Ito 1989, Izu 1997, Ji 1998, Sakaguchi 2000]; Galbeta(1-6)Galbeta(1-6)Galbeta(1-1)ceramide + H2O -> Galbeta(1-6)Galbeta(1-6)Gal + ceramide (i.e. neogalactosylceramide, 77% of the activity with lactosylceramide) [Ito 1986]; GalNAcbeta(1-4)(NeuAcalpha(2-3))Galbeta(1-4)Glcbeta(1-1)ceramide + H2O -> GalNAcbeta(1-4)(NeuAcalpha(2-3))Galbeta(1-4)Glc + ceramide (GM2, 94% of the activity with lactosylceramide) [Ito 1986]; GlcNAcbeta(1-2)Manalpha(1-3)Manbeta(1-4)Glcbeta(1-1)ceramide + H2O -> GlcNAcbeta(1-2)Manalpha(1-3)Manbeta(1-4)Glc + ceramide (35% of the activity with lactosylceramide) [Ito 1986]; Manalpha(1-3)Manbeta(1-4)Glcbeta(1-1)ceramide + H2O -> Manalpha(1-3)Manbeta(1-4)Glc + ceramide (88% of the activity with lactosylceramide) [Ito 1986]; Manbeta(1-4)Glcbeta(1-1)ceramide + H2O -> Manbeta(1-4)Glc + ceramide (93% of the activity with lactosylceramide) [Ito 1986]; no substrate: N-linked glycoproteins [Ito 1986]; no substrate: O-linked glycoproteins [Ito 1986]; hardly attacks linkages between monosaccharides and ceramides, i.e. cerebrosides, or between oligosaccharides and diacylglycerol, i.e. glycoglycerolipids [Ito 1986]; NeuAcalpha(2-3)Galbeta(1-3)GalNAcbeta(1-4)(NeuAcalpha(2-3))Galbeta(1-4)Glcbeta(1-1)ceramide + H2O -> NeuAcalpha(2-3)Galbeta(1-3)GalNAcbeta(1-4)(NeuAcalpha(2-3))Galbeta(1-4)Glc + ceramide (GD, 93% of the activity with lactosylceramide) [Ito 1986]
Substrates and products in Rhodococcus sp.: NeuAcalpha(2-3)Galbeta(1-3)GalNAcbeta(1-4)(NeuAcalpha(2-8)NeuAcalpha(2-3))Galbeta(1-4)Glcbeta(1-1)ceramide + H2O -> NeuAcalpha(2-3)Galbeta(1-3)GalNAcbeta(1-4)(NeuAcalpha(2-8)NeuAcalpha(2-3))Galbeta(1-4)Glc + ceramide (GT1b) [Ito 1986, Izu 1997, Sakaguchi 2000]; NeuAcalpha(2-3)Galbeta(1-4)Glcbeta(1-1)ceramide + H2O -> NeuAcalpha(2-3)Galbeta(1-4)Glc + ceramide (93% of the activity with lactosylceramide) [Ito 1986]; NeuAcalpha(2-3)Galbeta(1-4)Glcbeta(1-1)ceramide + H2O -> NeuAcalpha(2-3)Galbeta(1-4)Glc + ceramide (i.e. GM3) [Ito 1986, Ito 1991a, Ito 1989, Ito 1993, Izu 1997, Ji 1998, Sakaguchi 2000]; NeuAcalpha(2-3)Galbeta(1-4)GlcNAcbeta(1-3)Galbeta(1-4)Glcbeta(1-1)ceramide + H2O -> NeuAcalpha(2-3)Galbeta(1-4)GlcNAcbeta(1-3)Galbeta(1-4)Glc + ceramide (i.e. sialylparagloboside, as active as lactosylceramide) [Ito 1986]; NeuAcalpha(2-8)NeuAcalpha(2-3)Galbeta(1-3)GalNAcbeta(1-4)(NeuAcalpha(2-3))Galbeta(1-4)Glcbeta(1-1)ceramide + H2O -> NeuAcalpha(2-8)NeuAcalpha(2-3)Galbeta(1-3)GalNAcbeta(1-4)(NeuAcalpha(2-3))Galbeta(1-4)Glc + ceramide (GT, 81% of the activity with lactosylceramide) [Ito 1986]; glycosphingolipid + H2O -> ? (GM3) [Ito 1991a]; glycosphingolipid + H2O -> ? (GM2) [Ito 1991a]; Galalpha(1-4)Galbeta(1-4)Glcbeta(1-1)ceramide + H2O -> Galalpha(1-4)Galbeta(1-4)Glc + ceramide (i.e. Gb3Cer) [Ito 1989]; GalNAcalpha(1-3)GalNAcbeta(1-3)Galalpha(1-4)Galbeta(1-4)Glcbeta(1-1)ceramide + H2O -> GalNAcalpha(1-3)GalNAcbeta(1-3)Galalpha(1-4)Galbeta(1-4)Glc + ceramide (i.e. Gb5Cer) [Ito 1989]; GalNAcbeta(1-3)Galalpha(1-4)Galbeta(1-4)Glcbeta(1-1)ceramide + H2O -> GalNAcbeta(1-3)Galalpha(1-4)Galbeta(1-4)Glc + ceramide (i.e. Gb4Cer) [Ito 1989, Izu 1997, Mitsutake 1998]; GalNAcbeta(1-4)(NeuAcalpha(2-3))Galbeta(1-4)Glcbeta(1-1)ceramide + H2O -> GalNAcbeta(1-4)(NeuAcalpha(2-3))Galbeta(1-4)Glc + ceramide [Ito 1989, Izu 1997, Sakaguchi 2000]; glycosphingolipid + H2O -> ? (strongly resistant to hydrolysis by endoglycoceramidase II in comparison with endoglycoceramidase I) [Ito 1989]; glycosphingolipid + H2O -> ? (ganglio-type) [Ito 1989]; glycosphingolipid + H2O -> ? (neutral and acidic in presence of 0.1% Triton X-100, lacto-type) [Ito 1989]; no substrate: sulfatides [Ito 1989]; no substrate: sphingomyelins [Ito 1989]; no substrate: gala-type glycosphingolipids [Ito 1989]; no substrate: cerebrosides [Ito 1989]; no substrate: glycoglycerolipids [Ito 1989]; NeuAcalpha(2-3)Galbeta(1-3)GalNAcbeta(1-4)(NeuAcalpha(2-3))Galbeta(1-4)Glcbeta(1-1)ceramide + H2O -> NeuAcalpha(2-3)Galbeta(1-3)GalNAcbeta(1-4)(NeuAcalpha(2-3))Galbeta(1-4)Glc + ceramide [Ito 1989]
Substrates and products in Rhodococcus sp.: NeuAcalpha(2-3)Galbeta(1-3)GalNAcbeta(1-4)(NeuAcalpha(2-8)NeuAcalpha(2-3))Galbeta(1-4)Glcbeta(1-1)ceramide + H2O -> NeuAcalpha(2-3)Galbeta(1-3)GalNAcbeta(1-4)(NeuAcalpha(2-8)NeuAcalpha(2-3))Galbeta(1-4)Glc + ceramide [Ito 1989]; NeuAcalpha(2-3)Galbeta(1-4)GlcNAcbeta(1-3)Galbeta(1-4)Glcbeta(1-1)ceramide + H2O -> NeuAcalpha(2-3)Galbeta(1-4)GlcNAcbeta(1-3)Galbeta(1-4)Glc + ceramide [Ito 1989, Izu 1997]; NeuAcalpha(2-8)NeuAcalpha(2-3)Galbeta(1-3)GalNAcbeta(1-4)(NeuAcalpha(2-8)NeuAcalpha(2-3))Galbeta(1-4)Glcbeta(1-1)ceramide + H2O -> NeuAcalpha(2-8)NeuAcalpha(2-3)Galbeta(1-3)GalNAcbeta(1-4)(NeuAcalpha(2-8)NeuAcalpha(2-3))Galbeta(1-4)Glc + ceramide [Ito 1989]; GalNAcbeta(1-4)Galbeta(1-4)Glcbeta(1-1)ceramide + H2O -> GalNAcbeta(1-4)Galbeta(1-4)Glc + ceramide (i.e. Gg3Cer) [Ito 1993]; glycosphingolipid + H2O -> ? (cell-surface glycosphingolipids of erythrocytes, horse-erythrocyte cell-surface GM3 and guinea pig erythrocyte cell-surface Gg3Cer) [Ito 1993]; Galbeta(1-3)GalNAcbeta(1-4)(NeuAcalpha(2-3))Galbeta(1-4)Glcbeta(1-1)ceramide + H2O -> Galbeta(1-3)GalNAcbeta(1-4)(NeuAcalpha(2-3))Galbeta(1-4)Glc + ceramide (GM1a) [Izu 1997, Mitsutake 1998]; GalNAcbeta(1-3)Galalpha(1-4)Galbeta(1-4)Glcbeta(1-1)ceramide + H2O -> GalNAcbeta(1-3)Galalpha(1-4)Galbeta(1-4)Glc + ceramide (weak substrate) [Izu 1997]; NeuAcalpha(2-3)Galbeta(1-3)GalNAcbeta(1-4)(NeuAcalpha(2-3))Galbeta(1-4)Glcbeta(1-1)ceramide + H2O -> NeuAcalpha(2-3)Galbeta(1-3)GalNAcbeta(1-4)(NeuAcalpha(2-3))Galbeta(1-4)Glc + ceramide (GD1a) [Izu 1997, Sakaguchi 2000]; no substrate: GalNAcbeta(1-3)Galalpha(1-4)Galbeta(1-4)Glcbeta(1-1)ceramide, i.e. Gb4Cer [Ji 1995]; no substrate: Galalpha(1-4)Galbeta(1-4)Glcbeta(1-1)ceramide + H2O, i.e. Gb3Cer [Ji 1995]; 2-N-hexadecanoylamino-4-nitrophenyl-O-beta-lactoside + H2O -> N-(2-hydroxy-5-nitrophenyl)hexadecanamide + beta-lactose (derivative possessing an N-acyl chain, 4-nitrophenyllactoside chromogenic substrate C16ampNPLac) [Miura 1999]; enzyme prefers lactosides with acylamide structures over simple n-alkyl lactosides as substrates [Miura 1999]; Galbeta(1-3)GalNAcbeta(1-4)(NeuAcalpha(2-3))Galbeta(1-4)Glcbeta(1-1)ceramide 4-nitrobenzo-2-oxy-1,3-diazole + H2O -> Galbeta(1-3)GalNAcbeta(1-4)(NeuAcalpha(2-3))Galbeta(1-4)Glc + 4-nitrobenzo-2-oxy-1,3-diazole ceramide (i.e. NBD-GM1) [Sakaguchi 1999]; Galbeta(1-3)GalNAcbeta(1-4)(NeuAcalpha(2-8)NeuAcalpha(2-3))Galbeta(1-4)Glcbeta(1-1)ceramide + H2O -> Galbeta(1-3)GalNAcbeta(1-4)(NeuAcalpha(2-8)NeuAcalpha(2-3))Galbeta(1-4)Glc + ceramide (GD1b) [Sakaguchi 2000]
Substrates and products in Rhodococcus sp.: Galbeta(1-3)GalNAcbeta(1-4)(NeuAcalpha(2-8)NeuAcalpha(2-3))Galbeta(1-4)Glcbeta(1-1)ceramide + H2O -> Galbeta(1-3)GalNAcbeta(1-4)(NeuAcalpha(2-8)NeuAcalpha(2-3))Galbeta(1-4)Glc + ceramide (good substrate for strain M-777, weak substrate for strain C9) [Sakaguchi 2000]; enzyme from strain C9 hydrolyzes b-series gangliotetraosylceramides more slowly than M-777 enzyme, whereas both enzymes hydrolyse a-series gangliosides and neutral glycosphingolipids to the same extent [Sakaguchi 2000]; NeuAcalpha(2-3)Galbeta(1-3)GalNAcbeta(1-4)(NeuAcalpha(2-8)NeuAcalpha(2-3))Galbeta(1-4)Glcbeta(1-1)ceramide + H2O -> NeuAcalpha(2-3)Galbeta(1-3)GalNAcbeta(1-4)(NeuAcalpha(2-8)NeuAcalpha(2-3))Galbeta(1-4)Glc + ceramide (good substrate for strain M-777, weak substrate for strain C9) [Sakaguchi 2000]; NeuAcalpha(2-8)NeuAcalpha(2-3)Galbeta(1-3)GalNAcbeta(1-4)(NeuAcalpha(2-8)NeuAcalpha(2-3))Galbeta(1-4)Glcbeta(1-1)ceramide + H2O -> NeuAcalpha(2-8)NeuAcalpha(2-3)Galbeta(1-3)GalNAcbeta(1-4)(NeuAcalpha(2-8)NeuAcalpha(2-3))Galbeta(1-4)Glc + ceramide (good substrate for strain M-777, weak substrate for strain C9) [Sakaguchi 2000]; NeuAcalpha(2-8)NeuAcalpha(2-3)Galbeta(1-3)GalNAcbeta(1-4)(NeuAcalpha(2-8)NeuAcalpha(2-3))Galbeta(1-4)Glcbeta(1-1)ceramide + H2O -> NeuAcalpha(2-8)NeuAcalpha(2-3)Galbeta(1-3)GalNAcbeta(1-4)(NeuAcalpha(2-8)NeuAcalpha(2-3))Galbeta(1-4)Glc + ceramide (GQ1b) [Sakaguchi 2000]; NeuAcalpha(2-8)NeuAcalpha(2-3)Galbeta(1-4)Glcbeta(1-1)ceramide + H2O -> NeuAcalpha(2-8)NeuAcalpha(2-3)Galbeta(1-4)Glc + ceramide (GD3) [Sakaguchi 2000]; acidic glycosphingolipids from primary colonic adenocarcinoma and hepatic metastasis, releases glycans from the ceramide moiety [Korekane 2007]; D-erythro-dihydrosphingosine + H2O -> ? [Caines 2007b]; D-erythro-sphingosine + H2O -> ? [Caines 2007b]; ganglioside + H2O -> ? [Caines 2007b]; ganglioside fucosyl-GM1 + H2O -> ? (100% hydrolyzed by EGCase I and 19% hydrolyzed by EGCase II) [Li 2009]; ganglioside GbOse3Cer + H2O -> ? (73% hydrolyzed by EGCase I and 24% hydrolyzed by EGCase II) [Li 2009]; ganglioside GbOse4Cer + H2O -> ? (34% hydrolyzed by EGCase I and 7% hydrolyzed by EGCase II) [Li 2009]; ganglioside GbOse5Cer + H2O -> ? (25% hydrolyzed by EGCase I and 6.5% hydrolyzed by EGCase II) [Li 2009]; ganglioside GD1a + H2O -> ? (100% hydrolyzed by EGCase I and II) [Li 2009]; ganglioside GD1b + H2O -> ? (87% hydrolyzed by EGCase I and 74% hydrolyzed by EGCase II) [Li 2009]; ganglioside GD3 + H2O -> ? (100% hydrolyzed by EGCase I and II) [Li 2009]
Substrates and products in Rhodococcus sp.: ganglioside GM1 + H2O -> ? (100% hydrolyzed by EGCase I and II) [Li 2009]; ganglioside TGC + H2O -> ? (66% hydrolyzed by EGCase III) [Li 2009]; both rhodococcal EGCases I and II efficiently hydrolyze ganglio-series glycosphingolipids, whereas EGCase I hydrolyzes globo-series-glycosphingolipids much faster than EGCase II. The glycan chain from fucosyl-GM1 can be prepared by using EGCase I. EGCase III stands alone to hydrolyze 6-gala-series glycosphingolipids. All EGCases are not able to hydrolyze sphingomyelin and sulfatide [Li 2009]; glycosphingolipid + H2O -> ? (release of glycans from the ceramide moieties of glycosphingolipids by endoglycoceramidase II treatment in order to analyze structures of glycosphingolipids in normal human colorectal epithelial cells, and characteristic alterations of oligosaccharide structures in malignant transformation) [Misonou 2009]; GlcNAcalpha1-2Fucalpha1-3Manbeta1-4Glcbeta1-1'-ceramide + H2O -> ceramide + GlcNAcalpha1-2Fucalpha1-3Manbeta1-4Glc [Xu 2009]; blood group A type 1 heptaglycosylceramide + H2O -> ? [Karlsson 2010]; blood group A type 2 heptaglycosylceramide + H2O -> ? [Karlsson 2010]; globotetraosylceramide + H2O -> ? [Karlsson 2010]; globotriaosylceramide + H2O -> ? [Karlsson 2010]; isoglobotetraosylceramide + H2O -> ? [Karlsson 2010]; isoglobotriaosylceramide + H2O -> ? [Karlsson 2010]; non-acid glycosphingolipids of human gastric epithelium + H2O -> ? [Karlsson 2010]
Activators (+) in Rhodococcus sp.: taurodeoxycholate (0.5 mg/ml, 2.5fold increase of activity) [Ito 1986]; Activator protein (purified from culture supernatant of Rhodococcus sp. M-777, enhances the hydrolysis of glycosphingolipids in vitro and on the cell-surface by EGCase in absence of detergent) [Ito 1991a]; detergent (required) [Ito 1991a, Ito 1991b]; Nonidet P-40 (activates) [Ito 1989]; sodium cholate [Ito 1989]; sodium taurodeoxycholate (activates endoglycoceramidase I and II, inhibition of endoglycoceramidase I above 0.4% w/v) [Ito 1989]; Triton X-100 (activates) [Ito 1989]; Triton X-100 (activates endoglyceroceramidase II at 0.2-0.4%) [Ito 1989]; Triton X-100 (activates endoglyceroceramidase I at 0.3-0.4%) [Ito 1989]; Activator protein (activator protein II is specific for EGCase II) [Ito 1991b, Ji 1998]; Activator protein (increases the activity of EGCase II 468fold to 616fold) [Ito 1993]; Activator protein (0.2 mg/ml) [Ji 1995]; Lubrol Px (optimal concentration for C9 enzyme: 0.1%, no activation of M-777 enzyme) [Sakaguchi 2000]; Triton X-100 (optimum concentration for C9 and M-777 enzyme: 0.1-0.25%) [Sakaguchi 2000]; for maximal hydrolysis of glycosphingolipids by rhodococcal EGCases, a detergent such as Triton X-100 is required at a final concentration of 0.1-0.3% of the reaction mixture. The hydrolysis of water soluble gangliosides such as GM1 does not require the presence of a detergent. For the hydrolysis of GM1, the addition of 5% tetrahydrofuran instead of Triton X-100 increases the reaction rate of EGCase I by 2fold compared to that in the absence of a detergent. Tetrahydrofuran is ineffective in facilitating the hydrolysis of GbOse4Cer by EGCase I. DMSO, ethyl acetate, and methyl cellosolve are also not effective in stimulating the hydrolysis of GM1 or GbOse4Cer by EGCase I in the absence of a detergent [Li 2009]
Inhibitors (-) in Rhodococcus sp.: Cu2+ [Ito 1986, Ito 1989]; Hg2+ [Ito 1986, Ito 1989]; Zn2+ [Ito 1986]; Ag+ (1 mM, 63% inhibition of endoglycoceramidase I, 94% inhibition of endoglycoceramidase II) [Ito 1989]; Brij 58 [Ito 1989]; Tween 20 [Ito 1989]; Zn2+ (1 mM, 20% inhibition of endoglycoceramidase I, 48% inhibition of endoglycoceramidase II) [Ito 1989]; Ca2+ (87% inhibition at 5 mM) [Sakaguchi 2000]; Cu2+ (complete inhibition at 5 mM) [Sakaguchi 2000]; Hg2+ (complete inhibition at 5 mM) [Sakaguchi 2000]; Zn2+ (22% inhibition at 5 mM) [Sakaguchi 2000]; (3R,4R,5R)-4-(beta-D-glucopyranosyl)oxy-3-hydroxy-5-(hydroxymethyl)piperidine [Caines 2007a]; (5R,6R,7S,8S)-6-(beta-D-glucopyranosyloxy)-5,6,7,8-tetrahydro-5-(hydroxymethyl)imidazo-[1,2-a]pyridine-7,8-diol [Caines 2007a]; 1-(4-dimethylamino)benzoylamino-1,2,5-trideoxy-2,5-imino-d-mannitol [Caines 2007a]; beta-glucoside-configured cyclophellitol-type activity-based probes are effective mechanism-based, and irreversible inhibitors [Ben Bdira 2016]
Ki in Rhodococcus sp.: 0.0005 mM for (5R,6R,7S,8S)-6-(beta-D-glucopyranosyloxy)-5,6,7,8-tetrahydro-5-(hydroxymethyl)imidazo-[1,2-a]pyridine-7,8-diol [Caines 2007a]; 0.005 mM for (3R,4R,5R)-4-(beta-D-glucopyranosyl)oxy-3-hydroxy-5-(hydroxymethyl)piperidine [Caines 2007a]; 0.01 mM for 1-(4-dimethylamino)benzoylamino-1,2,5-trideoxy-2,5-imino-d-mannitol [Caines 2007a]
KM in Rhodococcus sp.: 0.1 mM for Galbeta(1-3)GalNAcbeta(1-4)Galbeta(1-4)Glcbeta(1-1)ceramide (pH 5, 37°C, in presence of sodium taurodeoxycholate, endoglycoceramidase I) [Ito 1989]; 0.21 mM for Galbeta(1-3)GalNAcbeta(1-4)Galbeta(1-4)Glcbeta(1-1)ceramide (pH 5, 37°C, in presence of sodium taurodeoxycholate, endoglycoceramidase II) [Ito 1989]; 0.23 mM for Galbeta(1-3)GalNAcbeta(1-4)Galbeta(1-4)Glcbeta(1-1)ceramide (pH 5, 37°C, in presence of Triton X-100, endoglycoceramidase I) [Ito 1989]; 0.5 mM for Galbeta(1-3)GalNAcbeta(1-4)Galbeta(1-4)Glcbeta(1-1)ceramide (pH 5, 37°C, in presence of Triton X-100, endoglycoceramidase II) [Ito 1989]; 0.044 mM for NeuAcalpha(2-3)Galbeta(1-4)Glcbeta(1-1)ceramide (from horse erythrocyte cell surface, pH 7, 37°C) [Ito 1993]; 0.047 mM for GalNAcbeta(1-4)Galbeta(1-4)Glcbeta(1-1)ceramide (i.e. Gg3Cer from guinea pig erythrocyte cell surface, pH 7, 37°C) [Ito 1993]; 2.9 mM for 2-N-hexadecanoylamino-4-nitrophenyl-O-beta-lactoside (4-nitrophenyllactoside derivative possessing an N-acyl chain, chromogenic substrate C16ampNPLac, pH 5) [Miura 1999]; 0.28 mM for Galbeta(1-3)GalNAcbeta(1-4)(NeuAcalpha(2-8)NeuAcalpha(2-3))Galbeta(1-4)Glcbeta(1-1)ceramide (37°C, pH 5, M-777 enzyme) [Sakaguchi 2000]; 0.5 mM for Galbeta(1-3)GalNAcbeta(1-4)Galbeta(1-4)Glcbeta(1-1)ceramide (37°C, pH 5) [Sakaguchi 2000]; 16.5 mM for Galbeta(1-3)GalNAcbeta(1-4)(NeuAcalpha(2-8)NeuAcalpha(2-3))Galbeta(1-4)Glcbeta(1-1)ceramide (37°C, pH 5, C9 enzyme) [Sakaguchi 2000]; 0.04 mM for D-erythro-sphingosine [Caines 2007b]; 0.3 mM for D-erythro-dihydrosphingosine [Caines 2007b]
kcat in Rhodococcus sp.: 0.07 s-1 for D-erythro-sphingosine [Caines 2007b]; 0.12 s-1 for D-erythro-dihydrosphingosine [Caines 2007b]
Specific activity in Rhodococcus sp.: 23.5 µmol/min/mg (isoform I) [Ito 1989]
Localisation in Rhodococcus sp.: membrane [Caines 2007b]
Source tissue in Rhodococcus sp.: culture supernatant [Ito 1986]; culture medium [Ito 1989]
Variants in Rhodococcus sp.: E224D (strain C9, severely reduced enzyme activity) [Sakaguchi 1999]; E224Q (strain C9, severely reduced enzyme activity) [Sakaguchi 1999]; E233D (strain M-777, severely reduced enzyme activity) [Sakaguchi 1999]; E233Q (strain M-777, severely reduced enzyme activity) [Sakaguchi 1999]; E233A (glycosyl-enzyme intermediate trapped by soaking crystals of the general acid/base knock-out mutant E233A, with an activated sugar donor, 2,4-dinitrophenyl beta-D-lactoside) [Caines 2007b]; E351S (prevents substrate hydrolysis during crystallization) [Caines 2007b]; E351S (the endo-glycoceramidase II nucleophile mutant E351S has glycosynthase activity) [Rich 2011]
Subunits in Rhodococcus sp.: monomer (1 * 55900, SDS-PAGE, endoglyceroceramidase I) [Ito 1989]; monomer (1 * 58000, SDS-PAGE, endoglyceroceramidase II) [Ito 1989]; x * 58000, SDS-PAGE [Sakaguchi 1999, Sakaguchi 2000]
Molecular weight in Rhodococcus sp.: 32700 Da (endoglycoceramidase I, gel filtration) [Ito 1989]; 43000 Da (endoglycoceramidase II, gel filtration) [Ito 1989]; 55900 Da (endoglycoceramidase I, PAGE in absence and presence of SDS) [Ito 1989]; 58000 Da (1 * 58000, SDS-PAGE, endoglyceroceramidase II) [Ito 1989]; 58900 Da (endoglycoceramidase II, PAGE in absence and presence of SDS) [Ito 1989]; 58000 Da (x * 58000, SDS-PAGE) [Sakaguchi 1999, Sakaguchi 2000]
pH optimum in Rhodococcus sp.: 6 [Ito 1986]; 5 (isoform II, without activator protein) [Ito 1991a]; 5.5 (isoform II, with activator protein) [Ito 1991a]; 5 (endoglycoceramidase I) [Ito 1989]; 5.5 (endoglycoceramidase II) [Ito 1989]; 5.5 [Ito 1993]; 5 (assay at) [Miura 1999]; 4.5 [Sakaguchi 2000]; 5 [Caines 2007a]
pH range in Rhodococcus sp.: 7 (90% activity for NeuAcalpha(2-3)Galbeta(1-4)Glcbeta(1-1)ceramide, 64% activity for Gg3Cer) [Ito 1993]
Temperature optimum in Rhodococcus sp.: 37 °C (assay at) [Sakaguchi 1999, Sakaguchi 2000]
pI in Rhodococcus sp.: 4 (pH gradient from pH 3 to pH 10) [Ito 1991a]; 3.5 (endoglycoceramidase I) [Ito 1989]; 4.5 (endoglycoceramidase II) [Ito 1989]
pH stability in Rhodococcus sp.: 5-9 (stable) [Ito 1986]; 4-8 (stable for 60 min) [Ito 1989]
Thermal stability in Rhodococcus sp.: 37 °C (60 min, pH 3, 50.4% of endoglycoceramidase I activity and 27.5% of endoglycoceramidase II activity lost) [Ito 1989]; 37 °C (60 min pH 4-8, endoglycoceramidase I and II, stable) [Ito 1989]
Stability in Rhodococcus sp.: highly purified ECGase II loses activity due to instability following purification [Ito 1991a]; unstable at protein concentration below 0.2 mg/ml or without Triton X-100 [Ito 1989]; unstable to repeated freezing and thawing [Ito 1989]; the stability of EGCII is markedly enhanced by formation of covalent complexes with cyclophellitol activity-based probes substituted with hydrophobic moieties, as evidenced by an increased melting temperature, resistance against tryptic digestion, changes in 15N-1H transverse relaxation optimized spectroscopy spectra of the [15N]Leu-labeled enzyme, and relative hydrophobicity as determined by 8-anilino-1-naphthalenesulfonic acid fluorescence. The stabilization of EGCII conformation correlates with the shape and hydrophobicity of the substituents of the activity-based probes [Ben Bdira 2016]
Storage in Rhodococcus sp.: 0°C, protein concentration greater than 0.2 mg/ml, 50 mM sodium acetate buffer at pH 6.0 or 20 mM phosphate buffer at pH 7.2, 0.1-1.0% Triton X-100, stable for several months [Ito 1989]; frozen, stable for at least 6 months [Ito 1989]
Crystal structure in Rhodococcus sp.: EGC-inhibitor complexes, to 1.50-1.85 A resolution. Both (3R,4R,5R)-4-(beta-D-glucopyranosyl)oxy-3-hydroxy-5-(hydroxymethyl)piperidine and (5R,6R,7S,8S)-6-(beta-D-glucopyranosyloxy)-5,6,7,8-tetrahydro-5-(hydroxymethyl)imidazo-[1,2-a]pyridine-7,8-diol bind in the -2 and -1 subsites of the enzyme, with the isofagomine and glucoimidazole moieties located in the catalytic -1 subsite. 1-(4-dimethylamino)benzoylamino-1,2,5-trideoxy-2,5-imino-d-mannitol binds in the -1 subsite in an envelope conformation. The ring nitrogen superimposes with the anomeric carbon of the lactosyl-enzyme intermediate and the ring nitrogen of the isofagomine [Caines 2007a]; by vapor diffusion method, crystals of the native enzyme belong to space group P21 with unit cell dimensions a=53.8 A, b=92.9 Å, c=94.5 A,beta=98.6°, to 1.6 A resolution. Crystal structure of mutant E351S in complex with the ganglioside GM3, crystals belong to space group C2, with unit cell dimensions a = 77.8 A, b = 62.0 A, c = 102.8 A, beta = 112.3°, to 1.1 A resolution. Active site of endo-glycoceramidase is split into a wide, polar cavity to bind the polyhydroxylated oligosaccharide moiety and a narrow, hydrophobic tunnel to bind the ceramide lipid chains [Caines 2007b]
Cloning in Rhodococcus sp.: EGCase II [Izu 1997]; recombinant protein from strain C9 [Sakaguchi 2000]; recombinant EGC, lacking the 30 amino acid N-terminal signal sequence overexpressed in Escherichia coli [Caines 2007a]; subcloned into pET28a using the NdeI/XhoI restriction sites and expressed in Escherichia coli BL21 [Caines 2007b]
Purification in Rhodococcus sp.: 2 molecular species: EGCaseI and EGCaseII, homogeneity [Ito 1989]; EGCase II [Ji 1998]; by Ni(II) affinity chromatography [Caines 2007a]; by Ni(II) affinity chromatography to more than 95% purity [Caines 2007b]
Application in Rhodococcus sp.: drug development (rational redesign of EGC toward the synthesis of novel ganglioside-derived therapeutics) [Caines 2007b]; medicine (release of glycans from the ceramide moieties of glycosphingolipids by endoglycoceramidase II treatment in order to analyze structures of glycosphingolipids in normal human colorectal epithelial cells, and characteristic alterations of oligosaccharide structures in malignant transformation) [Misonou 2009]
Names used in Rhodococcus sp.: endoglycoceramidase II [Korekane 2007, Caines 2007a, Misonou 2009, Karlsson 2010, Ben Bdira 2016]; EGC [Caines 2007a, Caines 2007b]; endo-glycoceramidase II [Caines 2007b, Rich 2011]; EGCase I [Li 2009]; EGCase II [Li 2009, Xu 2009]; EGCase III [Li 2009]; endoglycoceramidase [Xu 2009]; EGCase [Rich 2011]; EGCII [Ben Bdira 2016]

References:
[Ito 1986] Ito, M.; Yamagata, T. A novel glycosphingolipid-degrading enzyme cleaves the linkage between the oligosaccharide and ceramide of neutral and acidic glycosphingolipids [published erratum appears in J Biol Chem 1987 Feb 5;262(4):1926] (1986), J. Biol. Chem., 261, 14278-14282.
[Ito 1991a] Ito, M.; Ikegami, Y.; Yamagata, T. Activator proteins for glycosphingolipid hydrolysis by endoglycoceramidases. Elucidation of biological functions of cell-surface glycosphingolipids in situ by endoglycoceramidases made possible using these activator proteins (1991), J. Biol. Chem., 266, 7919-7926.
[Ito 1989] Ito, M.; Yamagata, T. Purification and characterization of glycosphingolipid-specific endoglycosidases (endoglycoceramidases) from a mutant strain of Rhodococcus sp. Evidence for three molecular species of endoglycoceramidase with different specificities (1989), J. Biol. Chem., 264, 9510-9519.
[Ito 1991b] Ito, M.; Ikegami, Y.; Omori, A.; Yamagata, T. Conversion of endoglycoceramidase-activator II by trypsin to the 27.9 kDa polypeptide possessing full activity: purification of activator for endoglycoceramidase by trypsin treatment followed by trypsin-inhibitor agarose column application (1991), J. Biochem., 110, 328-332.
[Ito 1993] Ito, M.; Ikegami, Y.; Yamagata, T. Kinetics of endoglycoceramidase action toward cell-surface glycosphingolipids of erythrocytes (1993), Eur. J. Biochem., 218, 645-649.
[Izu 1997] Izu, H.; Izumi, Y.; Kurome, Y.; Sano, M.; Kondo, A.; Kato, I.; Ito, M. Molecular cloning, expression, and sequence analysis of the endoglycoceramidase II gene from Rhodococcus species strain M-777 (1997), J. Biol. Chem., 272, 19846-19850.
[Ji 1998] Ji, L.; Ito, M.; Zhang, G.; Hirabayashi, Y.; Inokuchi, J.; Yamagata, T. Effects of endoglycoceramidase or D-threo-1-phenyl-2-decanoylamino-3-morpholino-1-propanol on glucose uptake, glycolysis, and mitochondrial respiration in HL60 cells (1998), Arch. Biochem. Biophys., 359, 107-114.
[Ji 1995] Ji, L.; Ito, M.; Zhang, G.; Yamagata, T. The hydrolysis of cell surface glycosphingolipids by endoglycoceramidase reduces epidermal growth factor receptor phosphorylation in A431 cells (1995), Glycobiology, 5, 343-350.
[Mitsutake 1998] Mitsutake, S.; Kita, K.; Nakagawa, T.; Ito, M. Enzymatic synthesis of 14C-glycosphingolipids by reverse hydrolysis reaction of sphingolipid ceramide N-deacylase: detection of endoglycoceramidase activity in a seaflower (1998), J. Biochem., 123, 859-863.
[Miura 1999] Miura, Y.; Arai, T.; Ohtake, A.; Ito, M.; Yamamoto, K.; Yamagata, T. Requirement for a different hydrophobic moiety and reliable chromogenic substrate for endo-type glycosylceramidases (1999), Glycobiology, 9, 957-960.
[Sakaguchi 1999] Sakaguchi, K.; Okino, N.; Izu, H.; Ito, M. The Glu residue in the conserved Asn-Glu-Pro sequence of endoglycoceramidase is essential for enzymatic activity (1999), Biochem. Biophys. Res. Commun., 260, 89-93.
[Sakaguchi 2000] Sakaguchi, K.; Okino, N.; Sueyoshi, N.; Izu, H.; Ito, M. Cloning and expression of gene encoding a novel endoglycoceramidase of Rhodococcus sp. strain C9 (2000), J. Biochem., 128, 145-152.
[Korekane 2007] Korekane, H.; Tsuji, S.; Noura, S.; Ohue, M.; Sasaki, Y.; Imaoka, S.; Miyamoto, Y. Novel fucogangliosides found in human colon adenocarcinoma tissues by means of glycomic analysis (2007), Anal. Biochem., 364, 37-50.
[Caines 2007a] Caines, M.E.; Hancock, S.M.; Tarling, C.A.; Wrodnigg, T.M.; Stick, R.V.; Stuetz, A.E.; Vasella, A.; Withers, S.G.; Strynadka, N.C. The structural basis of glycosidase inhibition by five-membered iminocyclitols: the clan A glycoside hydrolase endoglycoceramidase as a model system (2007), Angew. Chem. Int. Ed. Engl., 46, 4474-4476.
[Caines 2007b] Caines, M.E.; Vaughan, M.D.; Tarling, C.A.; Hancock, S.M.; Warren, R.A.; Withers, S.G.; Strynadka, N.C. Structural and mechanistic analyses of endo-glycoceramidase II, a membrane-associated family 5 glycosidase in the Apo and GM3 ganglioside-bound forms (2007), J. Biol. Chem., 282, 14300-14308.
[Li 2009] Li, Y.T.; Chou, C.W.; Li, S.C.; Kobayashi, U.; Ishibashi, Y.H.; Ito, M. Preparation of homogenous oligosaccharide chains from glycosphingolipids (2009), Glycoconj. J., 26, 929-933.
[Misonou 2009] Misonou, Y.; Shida, K.; Korekane, H.; Seki, Y.; Noura, S.; Ohue, M.; Miyamoto, Y. Comprehensive clinico-glycomic study of 16 colorectal cancer specimens: elucidation of aberrant glycosylation and its mechanistic causes in colorectal cancer cells (2009), J. Proteome Res., 8, 2990-3005.
[Xu 2009] Xu, X.; Horibata, Y.; Inagaki, M.; Hama, Y.; Sakaguchi, K.; Goda, H.M.; Okino, N.; Ito, M. A novel fucosyl glycosphingolipid of brine shrimp that is highly sensitive to endoglycoceramidase (2009), Glycobiology, 19, 1446-1451.
[Rich 2011] Rich, J.R.; Cunningham, A.M.; Gilbert, M.; Withers, S.G. Glycosphingolipid synthesis employing a combination of recombinant glycosyltransferases and an endoglycoceramidase glycosynthase (2011), Chem. Commun. (Camb. ), 47, 10806-10808.
[Karlsson 2010] Karlsson, H.; Halim, A.; Teneberg, S. Differentiation of glycosphingolipid-derived glycan structural isomers by liquid chromatography/mass spectrometry (2010), Glycobiology, 20, 1103-1116.
[Ben Bdira 2016] Ben Bdira, F.; Jiang, J.; Kallemeijn, W.; de Haan, A.; Florea, B.I.; Bleijlevens, B.; Boot, R.; Overkleeft, H.S.; Aerts, J.M.; Ubbink, M. Hydrophobic interactions contribute to conformational stabilization of endoglycoceramidase II by mechanism-based probes (2016), Biochemistry, 55, 4823-4835 .